Curated chemical-gene interactions, Comparative Toxicogenomics Database
Organism: Rattus norvegicus

The compound results in increased expression of mRNA:
- Htr6 (PMID 19733250)

Compound: SB 399885 (MeSH C503990)
